ZK370.4, Protein ZK370.4 (Caenorhabditis elegans)
=================================================

Lipid-related gene in the LIPID MAPS Proteome Database (LMP007825). Gene ID 176225. UniProt Q02331.

Synonyms: CELE_ZK370.4
Alternate names: Protein ZK370.4
Similarity: Belongs to the NTE family. {ECO:0000305}.
Similarity: Contains 1 patatin domain. {ECO:0000305}.
Similarity: Contains 3 cyclic nucleotide-binding domains. {ECO:0000255 PROSITE-ProRule:PRU00060}.
Subcellular Location: Membrane {ECO:0000305}; Multi-pass membrane protein {ECO:0000305}.
KEGG pathways: Glycerophospholipid metabolism
GO function: lysophospholipase activity (IEA)
GO process: phosphatidylcholine metabolic process (IEA)
GO component: integral component of membrane (IEA)
Domains: Acyl transferase/acyl hydrolase/lysophospholipase; Cyclic nucleotide-binding domain; Cyclic nucleotide-binding-like; Lysophospholipase patatin, conserved site; Patatin/Phospholipase A2-related; RmlC-like jelly roll fold